MNXR145118: Glycerophosphodiester phosphodiesterase (Glycerophosphoserine)

Reaction: H(+) + sn-glycerol 3-phosphate + L-serine = sn-glycero-3-phospho-L-serine + H2O
Mass and charge balanced.
Compounds:
- H(+) (MNXM1; mnx:PROTON), H, charge 1, SMILES [H+]
- sn-glycerol 3-phosphate (MNXM66; chebi:57597), C3H7O6P, charge -2, SMILES O=P([O-])([O-])OC[C@H](O)CO
- L-serine (MNXM737787; chebi:33384), C3H7NO3, charge 0, SMILES [NH3+][C@@H](CO)C(=O)[O-]
- sn-glycero-3-phospho-L-serine (MNXM741695; chebi:64765), C6H13NO8P, charge -1, SMILES [NH3+][C@@H](COP(=O)([O-])OC[C@H](O)CO)C(=O)[O-]
- H2O (WATER; mnx:WATER), H2O, charge 0, SMILES [H]O[H]
EC numbers: 3.1.4.46 (glycerophosphodiester phosphodiesterase)

The same reaction in each source database:
- MetaCyc RXN-14136: glycerophosphoserine + H2O => sn-glycerol 3-phosphate + L-serine + H+
- Rhea 29875: sn-glycero-3-phospho-L-serine + H2O = sn-glycerol 3-phosphate + L-serine + H(+)
- ModelSEED rxn08668 (Glycerophosphodiester phosphodiesterase (Glycerophosphoserine); GPDDA3pp): H2O + Glycerophosphoserine = L-Serine + H+ + Glycerol-3-phosphate
- ModelSEED rxn39049 (Glycerophosphodiester phosphodiesterase (Glycerophosphoserine); GPDDA3): H2O + Glycerophosphoserine = L-Serine + H+ + Glycerol-3-phosphate
